santicizer 148
Mus musculus, Comparative Toxicogenomics Database, MeSH C049807

Interactions in context:
- [tris(2-butoxyethyl) phosphate co-treated with IMOL S-140 co-treated with tri-(2-chloroisopropyl)phosphate co-treated with tris(1,3-dichloro-2-propyl)phosphate co-treated with triphenyl phosphate co-treated with santicizer 148 co-treated with tris(chloroethyl)phosphate co-treated with 2-ethylhexyldiphenylphosphate co-treated with tributyl phosphate] results in decreased expression of ADM mRNA (PMID 33367866)
- [tris(2-butoxyethyl) phosphate co-treated with IMOL S-140 co-treated with tri-(2-chloroisopropyl)phosphate co-treated with tris(1,3-dichloro-2-propyl)phosphate co-treated with triphenyl phosphate co-treated with santicizer 148 co-treated with tris(chloroethyl)phosphate co-treated with 2-ethylhexyldiphenylphosphate co-treated with tributyl phosphate] results in increased expression of ADM2 mRNA (PMID 33367866)
- [tris(2-butoxyethyl) phosphate co-treated with IMOL S-140 co-treated with tri-(2-chloroisopropyl)phosphate co-treated with tris(1,3-dichloro-2-propyl)phosphate co-treated with triphenyl phosphate co-treated with santicizer 148 co-treated with tris(chloroethyl)phosphate co-treated with 2-ethylhexyldiphenylphosphate co-treated with tributyl phosphate] results in decreased expression of APLNR mRNA (PMID 33367866)
- [tris(2-butoxyethyl) phosphate co-treated with IMOL S-140 co-treated with tri-(2-chloroisopropyl)phosphate co-treated with tris(1,3-dichloro-2-propyl)phosphate co-treated with triphenyl phosphate co-treated with santicizer 148 co-treated with tris(chloroethyl)phosphate co-treated with 2-ethylhexyldiphenylphosphate co-treated with tributyl phosphate] results in increased expression of ASNS mRNA (PMID 33367866)
- [tris(2-butoxyethyl) phosphate co-treated with IMOL S-140 co-treated with tri-(2-chloroisopropyl)phosphate co-treated with tris(1,3-dichloro-2-propyl)phosphate co-treated with triphenyl phosphate co-treated with santicizer 148 co-treated with tris(chloroethyl)phosphate co-treated with 2-ethylhexyldiphenylphosphate co-treated with tributyl phosphate] results in increased expression of ATF4 mRNA (PMID 33367866)
- [tris(2-butoxyethyl) phosphate co-treated with IMOL S-140 co-treated with tri-(2-chloroisopropyl)phosphate co-treated with tris(1,3-dichloro-2-propyl)phosphate co-treated with triphenyl phosphate co-treated with santicizer 148 co-treated with tris(chloroethyl)phosphate co-treated with 2-ethylhexyldiphenylphosphate co-treated with tributyl phosphate] results in decreased expression of C3AR1 mRNA (PMID 33367866)
- [tris(2-butoxyethyl) phosphate co-treated with IMOL S-140 co-treated with tri-(2-chloroisopropyl)phosphate co-treated with tris(1,3-dichloro-2-propyl)phosphate co-treated with triphenyl phosphate co-treated with santicizer 148 co-treated with tris(chloroethyl)phosphate co-treated with 2-ethylhexyldiphenylphosphate co-treated with tributyl phosphate] results in decreased expression of CDH5 mRNA (PMID 33367866)
- [tris(2-butoxyethyl) phosphate co-treated with IMOL S-140 co-treated with tri-(2-chloroisopropyl)phosphate co-treated with tris(1,3-dichloro-2-propyl)phosphate co-treated with triphenyl phosphate co-treated with santicizer 148 co-treated with tris(chloroethyl)phosphate co-treated with 2-ethylhexyldiphenylphosphate co-treated with tributyl phosphate] results in decreased expression of COL10A1 mRNA (PMID 33367866)
- [tris(2-butoxyethyl) phosphate co-treated with IMOL S-140 co-treated with tri-(2-chloroisopropyl)phosphate co-treated with tris(1,3-dichloro-2-propyl)phosphate co-treated with triphenyl phosphate co-treated with santicizer 148 co-treated with tris(chloroethyl)phosphate co-treated with 2-ethylhexyldiphenylphosphate co-treated with tributyl phosphate] results in decreased expression of COL13A1 mRNA (PMID 33367866)
- [tris(2-butoxyethyl) phosphate co-treated with IMOL S-140 co-treated with tri-(2-chloroisopropyl)phosphate co-treated with tris(1,3-dichloro-2-propyl)phosphate co-treated with triphenyl phosphate co-treated with santicizer 148 co-treated with tris(chloroethyl)phosphate co-treated with 2-ethylhexyldiphenylphosphate co-treated with tributyl phosphate] results in decreased expression of COL24A1 mRNA (PMID 33367866)
- [tris(2-butoxyethyl) phosphate co-treated with IMOL S-140 co-treated with tri-(2-chloroisopropyl)phosphate co-treated with tris(1,3-dichloro-2-propyl)phosphate co-treated with triphenyl phosphate co-treated with santicizer 148 co-treated with tris(chloroethyl)phosphate co-treated with 2-ethylhexyldiphenylphosphate co-treated with tributyl phosphate] results in decreased expression of CSF1R mRNA (PMID 33367866)
- [tris(2-butoxyethyl) phosphate co-treated with IMOL S-140 co-treated with tri-(2-chloroisopropyl)phosphate co-treated with tris(1,3-dichloro-2-propyl)phosphate co-treated with triphenyl phosphate co-treated with santicizer 148 co-treated with tris(chloroethyl)phosphate co-treated with 2-ethylhexyldiphenylphosphate co-treated with tributyl phosphate] results in increased expression of CTH mRNA (PMID 33367866)
- [tris(2-butoxyethyl) phosphate co-treated with IMOL S-140 co-treated with tri-(2-chloroisopropyl)phosphate co-treated with tris(1,3-dichloro-2-propyl)phosphate co-treated with triphenyl phosphate co-treated with santicizer 148 co-treated with tris(chloroethyl)phosphate co-treated with 2-ethylhexyldiphenylphosphate co-treated with tributyl phosphate] results in increased expression of DDIT3 mRNA (PMID 33367866)
- [tris(2-butoxyethyl) phosphate co-treated with IMOL S-140 co-treated with tri-(2-chloroisopropyl)phosphate co-treated with tris(1,3-dichloro-2-propyl)phosphate co-treated with triphenyl phosphate co-treated with santicizer 148 co-treated with tris(chloroethyl)phosphate co-treated with 2-ethylhexyldiphenylphosphate co-treated with tributyl phosphate] results in increased expression of FGF21 mRNA (PMID 33367866)
- [tris(2-butoxyethyl) phosphate co-treated with IMOL S-140 co-treated with tri-(2-chloroisopropyl)phosphate co-treated with tris(1,3-dichloro-2-propyl)phosphate co-treated with triphenyl phosphate co-treated with santicizer 148 co-treated with tris(chloroethyl)phosphate co-treated with 2-ethylhexyldiphenylphosphate co-treated with tributyl phosphate] results in increased expression of FLCN mRNA (PMID 33367866)
- [tris(2-butoxyethyl) phosphate co-treated with IMOL S-140 co-treated with tri-(2-chloroisopropyl)phosphate co-treated with tris(1,3-dichloro-2-propyl)phosphate co-treated with triphenyl phosphate co-treated with santicizer 148 co-treated with tris(chloroethyl)phosphate co-treated with 2-ethylhexyldiphenylphosphate co-treated with tributyl phosphate] results in increased expression of GDF15 mRNA (PMID 33367866)
- [tris(2-butoxyethyl) phosphate co-treated with IMOL S-140 co-treated with tri-(2-chloroisopropyl)phosphate co-treated with tris(1,3-dichloro-2-propyl)phosphate co-treated with triphenyl phosphate co-treated with santicizer 148 co-treated with tris(chloroethyl)phosphate co-treated with 2-ethylhexyldiphenylphosphate co-treated with tributyl phosphate] results in increased expression of PCK2 mRNA (PMID 33367866)
- [tris(2-butoxyethyl) phosphate co-treated with IMOL S-140 co-treated with tri-(2-chloroisopropyl)phosphate co-treated with tris(1,3-dichloro-2-propyl)phosphate co-treated with triphenyl phosphate co-treated with santicizer 148 co-treated with tris(chloroethyl)phosphate co-treated with 2-ethylhexyldiphenylphosphate co-treated with tributyl phosphate] results in decreased expression of PTPRB mRNA (PMID 33367866)
- [tris(2-butoxyethyl) phosphate co-treated with IMOL S-140 co-treated with tri-(2-chloroisopropyl)phosphate co-treated with tris(1,3-dichloro-2-propyl)phosphate co-treated with triphenyl phosphate co-treated with santicizer 148 co-treated with tris(chloroethyl)phosphate co-treated with 2-ethylhexyldiphenylphosphate co-treated with tributyl phosphate] results in decreased expression of RUNX2 mRNA (PMID 33367866)
- [tris(2-butoxyethyl) phosphate co-treated with IMOL S-140 co-treated with tri-(2-chloroisopropyl)phosphate co-treated with tris(1,3-dichloro-2-propyl)phosphate co-treated with triphenyl phosphate co-treated with santicizer 148 co-treated with tris(chloroethyl)phosphate co-treated with 2-ethylhexyldiphenylphosphate co-treated with tributyl phosphate] results in decreased expression of RUNX3 mRNA (PMID 33367866)
- [tris(2-butoxyethyl) phosphate co-treated with IMOL S-140 co-treated with tri-(2-chloroisopropyl)phosphate co-treated with tris(1,3-dichloro-2-propyl)phosphate co-treated with triphenyl phosphate co-treated with santicizer 148 co-treated with tris(chloroethyl)phosphate co-treated with 2-ethylhexyldiphenylphosphate co-treated with tributyl phosphate] results in decreased expression of SMPD3 mRNA (PMID 33367866)
- [tris(2-butoxyethyl) phosphate co-treated with IMOL S-140 co-treated with tri-(2-chloroisopropyl)phosphate co-treated with tris(1,3-dichloro-2-propyl)phosphate co-treated with triphenyl phosphate co-treated with santicizer 148 co-treated with tris(chloroethyl)phosphate co-treated with 2-ethylhexyldiphenylphosphate co-treated with tributyl phosphate] results in decreased expression of SP7 mRNA (PMID 33367866)
- [tris(2-butoxyethyl) phosphate co-treated with IMOL S-140 co-treated with tri-(2-chloroisopropyl)phosphate co-treated with tris(1,3-dichloro-2-propyl)phosphate co-treated with triphenyl phosphate co-treated with santicizer 148 co-treated with tris(chloroethyl)phosphate co-treated with 2-ethylhexyldiphenylphosphate co-treated with tributyl phosphate] results in increased expression of TRIB3 mRNA (PMID 33367866)

Effects on cell and tissue processes:
- [tris(2-butoxyethyl) phosphate co-treated with IMOL S-140 co-treated with tri-(2-chloroisopropyl)phosphate co-treated with tris(1,3-dichloro-2-propyl)phosphate co-treated with triphenyl phosphate co-treated with santicizer 148 co-treated with tris(chloroethyl)phosphate co-treated with 2-ethylhexyldiphenylphosphate co-treated with tributyl phosphate] results in decreased endochondral ossification, in Limb Buds, Cells, Cultured (PMID 33367866)
